Organism: Polynucleobacter necessarius subsp. necessarius (strain STIR1)

Member: S-adenosylmethionine:tRNA ribosyltransferase-isomerase, gene queA (Pnec_1505), UniProt B1XRV8, EC 2.4.99.17
  7-aminomethyl-7-carbaguanosine(34) in tRNA + S-adenosyl-L-methionine = epoxyqueuosine(34) in tRNA + adenine + L-methionine + 2 H(+) [RHEA:32155]
  Location: Cytoplasm
  Function: Transfers and isomerizes the ribose moiety from AdoMet to the 7-aminomethyl group of 7-deazaguanine (preQ1-tRNA) to give epoxyqueuosine (oQ-tRNA).
  Evidence for the pathway: by sequence model

Pathway: tRNA-queuosine biosynthesis (trna modification) in Polynucleobacter necessarius subsp. necessarius (strain STIR1).
